Relations of Homo sapiens COL8A2 in Comparative Toxicogenomics Database, through Pathway Commons
This database curates links between chemicals and genes. Its gene-to-gene pairs are inferred by rule, often only because both genes are linked to the same chemical, so the cited papers may not show a direct effect.

COL8A2 has its expression controlled by INS [PMID 28628672]; NOG [PMID 27188386].
COL8A2 is affected by 2,2',4,4'-Tetrabromodiphenyl ether [PMID 19095052]; 3-isobutyl-1-methyl-7H-xanthine [PMID 28628672]; 5-aza-2'-deoxycytidine [PMID 21856257]; 9-cis-retinoic acid [PMID 15982314]; Aflatoxin B2 alpha [PMID 30157460]; Arsenic [PMID 32525701]; Arsenic Trioxide [PMID 19128835, 26705709]; aflatoxin B1 [PMID 30157460]; all-trans-4-oxoretinoic acid [PMID 15982314]; all-trans-retinoic acid [PMID 15982314]; amiodarone [PMID 19774075]; atrazine [PMID 22378314]; benzo[a]pyrene [PMID 27901495, 30157460]; benzo[e]pyrene [PMID 30157460]; crocidolite asbestos [PMID 29523930]; dexamethasone [PMID 28628672]; dorsomorphin [PMID 27188386]; entinostat [PMID 26272509, 27188386]; formaldehyde [PMID 28937961]; indometacin [PMID 28628672]; isotretinoin [PMID 15982314]; methapyrilene [PMID 30157460]; progesterone [PMID 18070364]; tert-butyl hydroperoxide [PMID 15336504]; triclosan [PMID 30510588].
COL8A2 is affected by valproic acid [PMID 25979313, 29154799].